Organism: Lactobacillus reuteri JCM 1112
Source: RegPrecise 3
Regulator type: RNA regulatory element
Size: 1 genes in 1 operons
Method: comparative genomics reconstruction; positions are relative to the first gene's start codon

Regulated operons:
- argS. Element: ATGAAAATAGGATTT... at -228 (score 63.1). Genes: argS (LAR_1204): Arginyl-tRNA synthetase (EC 6.1.1.19).

Regulon: T-box(Arg) regulon
Biological process: Amino acid metabolism
Effector: Arg-tRNA
Regulator family: RF00230
Regulog: T-box(Arg) - Lactobacillaceae
